CggR regulon
Lactobacillus plantarum WCFS1, RegPrecise 3

Biological process: Glycolysis
Effector: Fructose-1,6-bisphosphate
Regulator family: SorC
Regulator locus tag: lp_0788
Regulog: CggR - Lactobacillaceae
Regulator type: Transcription factor
Regulation mode: repressor
Size: 5 genes in 1 operons
Method: comparative genomics reconstruction; positions are relative to the first gene's start codon

Regulated operons:
Operon cggR-gap-pgk-tpiA-enoA1
  Site: TGCATTCAGATATTCAATGGATTGAGGCAATTGCCCC at 1 (score 6.7)
  cggR (lp_0788): Transcriptional regulator of central glycolytic gene, SorC family
  gap (lp_0789): NAD-dependent glyceraldehyde-3-phosphate dehydrogenase (EC 1.2.1.12)
  pgk (lp_0790): Phosphoglycerate kinase (EC 2.7.2.3)
  tpiA (lp_0791): Triosephosphate isomerase (EC 5.3.1.1)
  enoA1 (lp_0792): Enolase (EC 4.2.1.11)
